Organism: Homo sapiens
Source: DisGeNet, disease

Members (124):
1. ACHE, ACY1, AHNAK, AKAP13, ALAD, ALDH1A1, ALK, ANXA4, AP5M1, APAF1, APRT, ASB15, BAP1, BCHE, BIRC5, BIRC7, BTG3, CAPG, CARD11, CASP2, CNN2, CPQ, CRABP1, CRADD, CRYAB, CSMD3, CTSB, CTSD, CUL7, DAPK1, DNHD1, EEF2, ELOC, EPAS1, ERBB2, FAAH2, FAM111B, FLCN, FLT1, FMN2, FPGT, GJB1, GRB7, GSTM1, GSTP1, GSTT1, HARS1, HNF1A, HNF1B, HSPA9
2. HSPB1, HSPD1, IFNA2, IL13, IL4R, IL6, IL6R, KCNMA1, KDM5C, KEAP1, KRT32, KRT7, KRT8, L1CAM, LDHB, LMAN2L, LRP1B, LRRK2, M6PR, MET, MITF, MLLT10, MSGN1, MTOR, MUC4, NAV3, NDRG1, NF2, NLRP12, OGG1, OR4C13, PAK1, PBRM1, PDHB, PDXDC1, PEBP1, PGK1, PIDD1, PIK3CA, PNKD, POMC, PRAME, PRCC, PTEN, PTGS2, PVALB, RELA, RNF139, RPL14, RYR1
3. SCARB1, SETD2, SFRP2, SHANK1, SLC2A1, SLC49A4, SLC5A3, SOD2, SPTBN4, SYNE2, TAGLN2, TET2, TFE3, TGM2, TNFSF10, TP53, TSC1, UNC5C, VHL, VMO1, YIPF3, ZNF536, ZNF765, ZNF804A

Category: Collecting Duct Carcinoma of the Kidney